3-Methylpyrrole-2,4-dicarboxylic acid
KEGG compound C12477

## Properties
Formula: C7H7NO4
Exact mass: 169.0375
Mol weight: 169.13

## Reactions
3-Methylpyrrole-2,4-dicarboxylic acid + 3-Amino-4,7-dihydroxycoumarin + ATP <=> 5-[[(4,7-Dihydroxy-2-oxo-2H-1-benzopyran-3-yl)amino]carbonyl]-4-methyl-1H-pyrrole-3-carboxylate + AMP + Diphosphate (R06777)

## Pathways
Novobiocin biosynthesis (map00401)
Biosynthesis of secondary metabolites (map01110)

## Cross-references
PubChem: 582867
ChEBI: 31119
J-GLOBAL: J2.783.702F
